Curated chemical-gene interactions, Comparative Toxicogenomics Database (part 4 of 4)
Organism: Mus musculus

- the compound inhibits the reaction [Dietary Fats affects aorta morphogenesis], in Aorta (PMID 27370414)
- the compound inhibits the reaction [Gliotoxin results in increased apoptotic DNA fragmentation], in T-Lymphocytes (PMID 1696946)
- Acetylcysteine inhibits the reaction [the compound results in increased apoptotic process], in Breast, Cell Line, Tumor (PMID 11864783)
- [Copper co-treated with Lead co-treated with Cadmium co-treated with the compound co-treated with Mercury co-treated with Chromium co-treated with Manganese co-treated with Nickel] results in increased apoptotic process, in Epidermis, Cell Line (PMID 28035397)
- NPAS2 protein inhibits the reaction [[the compound Sulfate results in increased abundance of the compound] which results in increased apoptotic process], in Liver, Cell Line, Tumor (PMID 36450499)
- PER2 protein inhibits the reaction [[the compound Sulfate results in increased abundance of the compound] which results in increased apoptotic process], in Liver, Cell Line, Tumor (PMID 36450499)
- the compound inhibits the reaction [Gliotoxin results in increased apoptotic process], in T-Lymphocytes (PMID 1696946)
- the compound results in increased apoptotic process, in Breast, Cell Line, Tumor (PMID 11864783)
- the compound results in increased apoptotic process, in Mammary Glands, Animal, Epithelial Cells (PMID 31505237)
- [the compound Sulfate results in increased abundance of the compound] which results in increased apoptotic process, in Liver, Cell Line, Tumor (PMID 36450499)
- [the compound Acetate results in increased abundance of the compound] inhibits the reaction [[[lead acetate results in increased abundance of Lead] which affects ATP metabolic process] which results in decreased abundance of Adenosine Triphosphate], in Testis (PMID 34508822)
- 3-cyanoalanine inhibits the reaction [CACNA1H protein affects the reaction [the compound deficiency promotes the reaction [Cyclophosphamide results in increased behavioral response to chemical pain]]], in Urinary Bladder (PMID 29129814)
- CACNA1H protein affects the reaction [the compound deficiency promotes the reaction [Cyclophosphamide results in increased behavioral response to chemical pain]], in Urinary Bladder (PMID 29129814)
- the compound deficiency promotes the reaction [Cyclophosphamide results in increased behavioral response to chemical pain], in Urinary Bladder (PMID 29129814)
- the compound deficiency promotes the reaction [Dietary Fats affects blood vessel remodeling], in Aorta (PMID 27370414)
- the compound inhibits the reaction [Dietary Fats affects blood vessel remodeling], in Aorta (PMID 27370414)
- 4-(4-chlorophenyl)-3-methylbut-3-en-2-oxime inhibits the reaction [the compound results in increased calcium channel activity], in Lung, Neurons (PMID 20133428)
- the compound results in increased calcium channel activity, in Lung, Neurons (PMID 20133428)
- the compound inhibits the reaction [arsenite results in decreased cardiac epithelial to mesenchymal transition], in Pericardium, Cells (PMID 26354774)
- Clioquinol inhibits the reaction [the compound results in increased cell death], in Pancreas, Cell Line (PMID 17434477)
- the compound results in increased cell death, in Pancreas, Cell Line (PMID 17434477)
- the compound results in increased cell population proliferation, in Mammary Glands, Animal, Epithelial Cells (PMID 31505237)
- [Copper co-treated with Lead co-treated with Cadmium co-treated with the compound co-treated with Mercury co-treated with Chromium co-treated with Manganese co-treated with Nickel] results in decreased cellular metabolic process, in Epidermis, Cell Line (PMID 28035397)
- NPAS2 protein inhibits the reaction [[the compound Sulfate results in increased abundance of the compound] which results in decreased cellular metabolic process], in Liver, Cell Line, Tumor (PMID 36450499)
- PER2 protein inhibits the reaction [[the compound Sulfate results in increased abundance of the compound] which results in decreased cellular metabolic process], in Liver, Cell Line, Tumor (PMID 36450499)
- [the compound Acetate results in increased abundance of the compound] inhibits the reaction [[lead acetate results in increased abundance of Lead] which results in decreased cellular metabolic process], in Epididymis, Spermatozoa (PMID 34508822)
- [the compound Sulfate results in increased abundance of the compound] which results in decreased cellular metabolic process, in Liver, Cell Line, Tumor (PMID 36450499)
- [[Cadmium Chloride results in increased abundance of Cadmium] which affects cellular metal ion homeostasis] which affects the abundance of the compound, in Liver (PMID 35212737)
- [the compound Acetate results in increased abundance of the compound] inhibits the reaction [[lead acetate results in increased abundance of Lead] which results in increased cellular response to DNA damage stimulus], in Epididymis, Spermatozoa (PMID 34508822)
- the compound affects cellular response to stress, in Skin, Cell Line, Tumor (PMID 3093479)
- Acetylcysteine inhibits the reaction [[hexabromocyclododecane results in decreased cellular zinc ion homeostasis] which results in increased abundance of the compound], in Neural Stem Cells, Cell Line, Tumor, Cytoplasm (PMID 29177809)
- [Glyphosate results in decreased cellular zinc ion homeostasis] which results in decreased abundance of the compound, in Oocytes (PMID 32315717)
- [Glyphosate results in decreased cellular zinc ion homeostasis] which results in decreased abundance of the compound, in Embryo, Mammalian (PMID 32315717)
- [[hexabromocyclododecane co-treated with Ditiocarb] results in decreased cellular zinc ion homeostasis] which results in decreased abundance of the compound, in Neural Stem Cells, Cell Line, Tumor, Cytoplasm (PMID 29177809)
- [hexabromocyclododecane results in decreased cellular zinc ion homeostasis] which results in increased abundance of the compound, in Neural Stem Cells, Cell Line, Tumor, Cytoplasm (PMID 29177809)
- the compound inhibits the reaction [Dietary Fats results in increased collagen biosynthetic process], in Aorta, Tunica Media (PMID 27370414)
- the compound deficiency results in increased detection of oxidative stress, in Breast (PMID 25088245)
- [the compound deficiency results in increased zinc ion transport] which results in increased detection of oxidative stress, in Breast (PMID 25088245)
- [Methionine co-treated with Choline co-treated with Folic Acid co-treated with Betaine co-treated with Vitamin B 12 co-treated with the compound] inhibits the reaction [[Phenobarbital affects DNA methylation] which results in decreased abundance of 5-hydroxymethylcytosine], in Liver (PMID 33549593)
- [the compound Acetate results in increased abundance of the compound] inhibits the reaction [[[lead acetate results in increased abundance of Lead] which affects glucose metabolic process] which results in decreased abundance of Glucose], in Testis (PMID 34508822)
- [the compound Acetate results in increased abundance of the compound] inhibits the reaction [[[lead acetate results in increased abundance of Lead] which affects glutathione metabolic process] which results in decreased abundance of Glutathione], in Testis (PMID 34508822)
- the compound deficiency results in increased histone H3-K9 trimethylation, in Mammary Glands, Animal (PMID 31505237)
- the compound deficiency results in increased histone H4-K20 trimethylation, in Mammary Glands, Animal (PMID 31505237)
- GPR55 protein promotes the reaction [N-arachidonylglycine promotes the reaction [the compound results in increased intracellular signal transduction]], in Cerebral Cortex, Neurons, Cells, Cultured (PMID 29630867)
- N-arachidonylglycine promotes the reaction [the compound results in increased intracellular signal transduction], in Cerebral Cortex, Neurons, Cells, Cultured (PMID 29630867)
- the compound results in increased intracellular signal transduction, in Cerebral Cortex, Neurons, Cells, Cultured (PMID 29630867)
- [the compound Acetate results in increased abundance of the compound] inhibits the reaction [[lead acetate results in increased abundance of Lead] which results in decreased lactate dehydrogenase activity], in Testis (PMID 34508822)
- [the compound Acetate results in increased abundance of the compound] inhibits the reaction [[[lead acetate results in increased abundance of Lead] which affects lactate metabolic process] which results in decreased abundance of Lactic Acid], in Testis (PMID 34508822)
- [zinc chloride results in increased abundance of the compound] which results in increased L-aspartate:2-oxoglutarate aminotransferase activity, in Plasma (PMID 36450499)
- [the compound Acetate results in increased abundance of the compound] which affects lead ion transport, in Blood (PMID 34508822)
- [the compound Acetate results in increased abundance of the compound] which affects lead ion transport, in Testis (PMID 34508822)
- [[the compound Acetate results in increased abundance of the compound] which affects lead ion transport] results in decreased uptake of [lead acetate results in increased abundance of Lead], in Blood (PMID 34508822)
- [[the compound Acetate results in increased abundance of the compound] which affects lead ion transport] results in decreased uptake of [lead acetate results in increased abundance of Lead], in Testis (PMID 34508822)
- J2326 compound inhibits the reaction [[the compound promotes the reaction [APP protein modified form binds to APP protein modified form]] which results in decreased learning or memory], in Hippocampus (PMID 25596491)
- [the compound promotes the reaction [APP protein modified form binds to APP protein modified form]] which results in decreased learning or memory, in Hippocampus (PMID 25596491)
- [the compound Acetate results in increased abundance of the compound] inhibits the reaction [[[lead acetate co-treated with Lead] affects lipid catabolic process] which results in increased abundance of Malondialdehyde], in Testis (PMID 34508822)
- the compound deficiency results in increased lipid catabolic process, in Liver (PMID 31505237)
- [the compound deficiency results in increased lipid catabolic process] which results in increased abundance of Malondialdehyde, in Liver (PMID 31505237)
- the compound deficiency results in decreased mammary duct terminal end bud growth, in Mammary Glands, Animal (PMID 31505237)
- the compound results in decreased mammary duct terminal end bud growth, in Mammary Glands, Animal (PMID 31505237)
- [Copper co-treated with Lead co-treated with Cadmium co-treated with the compound co-treated with Mercury co-treated with Chromium co-treated with Manganese co-treated with Nickel] affects mitotic cell cycle process, in Epidermis, Cell Line (PMID 28035397)
- [[Copper co-treated with Lead co-treated with Cadmium co-treated with the compound co-treated with Mercury co-treated with Chromium co-treated with Manganese co-treated with Nickel] affects mitotic cell cycle process] which results in decreased mitotic G1 phase, in Epidermis, Cell Line (PMID 28035397)
- [[Copper co-treated with Lead co-treated with Cadmium co-treated with the compound co-treated with Mercury co-treated with Chromium co-treated with Manganese co-treated with Nickel] affects mitotic cell cycle process] which results in decreased mitotic G2 phase, in Epidermis, Cell Line (PMID 28035397)
- [[Copper co-treated with Lead co-treated with Cadmium co-treated with the compound co-treated with Mercury co-treated with Chromium co-treated with Manganese co-treated with Nickel] affects mitotic cell cycle process] which results in increased mitotic S phase, in Epidermis, Cell Line (PMID 28035397)
- [Rutin binds to the compound] which results in increased positive regulation of apoptotic DNA fragmentation, in Tumor Cells, Cultured (PMID 26091902)
- the compound inhibits the reaction [Ethanol results in increased positive regulation of apoptotic process], in Sertoli Cells, Cell Line (PMID 27033740)
- the compound results in decreased positive regulation of apoptotic process, in Sertoli Cells, Cell Line (PMID 27033740)
- 1,2-bis(2-aminophenoxy)ethane N,N,N',N'-tetraacetic acid acetoxymethyl ester inhibits the reaction [the compound results in increased positive regulation of cell death], in Microglia, Cells, Cultured (PMID 28322340)
- 2-(1H-indol-3-yl)-3-pentylamino-maleimide inhibits the reaction [the compound results in increased positive regulation of cell death], in Microglia, Cells, Cultured (PMID 28322340)
- 2-aminoethoxydiphenyl borate inhibits the reaction [the compound results in increased positive regulation of cell death], in Microglia, Cells, Cultured (PMID 28322340)
- 3,4-dihydro-5-(4-(1-piperidinyl)butoxy)-1(2H)-isoquinolinone inhibits the reaction [the compound results in increased positive regulation of cell death], in Microglia, Cells, Cultured (PMID 28322340)
- chelerythrine inhibits the reaction [the compound results in increased positive regulation of cell death], in Microglia, Cells, Cultured (PMID 28322340)
- diphenyleneiodonium inhibits the reaction [the compound results in increased positive regulation of cell death], in Microglia, Cells, Cultured (PMID 28322340)
- [Enzyme Inhibitors results in decreased activity of CYBB protein] inhibits the reaction [the compound results in increased positive regulation of cell death], in Microglia, Cells, Cultured (PMID 28322340)
- N-(oxo-5,6-dihydrophenanthridin-2-yl)-N,N-dimethylacetamide hydrochloride inhibits the reaction [the compound results in increased positive regulation of cell death], in Microglia, Cells, Cultured (PMID 28322340)
- [Protein Kinase Inhibitors results in decreased activity of PTK2B protein] inhibits the reaction [the compound results in increased positive regulation of cell death], in Microglia, Cells, Cultured (PMID 28322340)
- [Rutin binds to the compound] which results in increased positive regulation of cell death, in Skin, Cell Line, Tumor (PMID 26091902)
- setanaxib inhibits the reaction [the compound results in increased positive regulation of cell death], in Microglia, Cells, Cultured (PMID 28322340)
- TRPM2 protein inhibits the reaction [the compound results in increased positive regulation of cell death], in Microglia, Cells, Cultured (PMID 28322340)
- U 0126 inhibits the reaction [the compound results in increased positive regulation of cell death], in Microglia, Cells, Cultured (PMID 28322340)
- the compound results in increased positive regulation of cell death, in Olfactory Mucosa (PMID 27979773)
- the compound results in increased positive regulation of cell death, in Microglia, Cells, Cultured (PMID 28322340)
- the compound deficiency promotes the reaction [Dietary Fats results in increased positive regulation of cell population proliferation], in Aorta, Tunica Media (PMID 27370414)
- the compound inhibits the reaction [Dietary Fats results in increased positive regulation of cell population proliferation], in Aorta, Tunica Media (PMID 27370414)
- [the compound Oxide results in increased abundance of the compound] which results in increased positive regulation of cell population proliferation, in Microglia, Cell Line (PMID 28115650)
- the compound deficiency promotes the reaction [Dietary Fats results in increased positive regulation of cytokine production involved in inflammatory response], in Aorta, Tunica Media (PMID 27370414)
- the compound inhibits the reaction [Dietary Fats results in increased positive regulation of cytokine production involved in inflammatory response], in Aorta, Tunica Media (PMID 27370414)
- 1,2-bis(2-aminophenoxy)ethane N,N,N',N'-tetraacetic acid acetoxymethyl ester inhibits the reaction [the compound results in increased positive regulation of cytosolic calcium ion concentration], in Microglia, Cells, Cultured (PMID 28322340)
- chelerythrine inhibits the reaction [the compound results in increased positive regulation of cytosolic calcium ion concentration], in Microglia, Cells, Cultured (PMID 28322340)
- diphenyleneiodonium inhibits the reaction [the compound results in increased positive regulation of cytosolic calcium ion concentration], in Microglia, Cells, Cultured (PMID 28322340)
- [Enzyme Inhibitors results in decreased activity of CYBB protein] inhibits the reaction [the compound results in increased positive regulation of cytosolic calcium ion concentration], in Microglia, Cells, Cultured (PMID 28322340)
- hexabromocyclododecane inhibits the reaction [the compound results in increased positive regulation of cytosolic calcium ion concentration], in Hippocampus, Neurons, Cells, Cultured (PMID 29177809)
- N-(oxo-5,6-dihydrophenanthridin-2-yl)-N,N-dimethylacetamide hydrochloride inhibits the reaction [the compound results in increased positive regulation of cytosolic calcium ion concentration], in Microglia, Cells, Cultured (PMID 28322340)
- [Protein Kinase Inhibitors results in decreased activity of PTK2B protein] inhibits the reaction [the compound results in increased positive regulation of cytosolic calcium ion concentration], in Microglia, Cells, Cultured (PMID 28322340)
- setanaxib inhibits the reaction [the compound results in increased positive regulation of cytosolic calcium ion concentration], in Microglia, Cells, Cultured (PMID 28322340)
- TRPM2 protein inhibits the reaction [the compound results in increased positive regulation of cytosolic calcium ion concentration], in Microglia, Cells, Cultured (PMID 28322340)
- U 0126 inhibits the reaction [the compound results in increased positive regulation of cytosolic calcium ion concentration], in Microglia, Cells, Cultured (PMID 28322340)
- the compound results in increased positive regulation of cytosolic calcium ion concentration, in Microglia, Cells, Cultured (PMID 28322340)
- the compound results in increased positive regulation of cytosolic calcium ion concentration, in Hippocampus, Neurons, Cells, Cultured (PMID 29177809)
- [[cupric chloride results in increased abundance of Copper] co-treated with [zinc chloride results in increased abundance of the compound]] results in increased positive regulation of JNK cascade, in Hypothalamus, Neurons, Cell Line (PMID 30768131)
- pyrazolanthrone inhibits the reaction [[[cupric chloride results in increased abundance of Copper] co-treated with [zinc chloride results in increased abundance of the compound]] results in increased positive regulation of JNK cascade], in Hypothalamus, Neurons, Cell Line (PMID 30768131)
- [Rutin binds to the compound] which results in decreased positive regulation of mitochondrial membrane potential, in Tumor Cells, Cultured (PMID 26091902)
- chelerythrine inhibits the reaction [the compound results in increased positive regulation of NAD+ ADP-ribosyltransferase activity], in Microglia, Cells, Cultured (PMID 28322340)
- diphenyleneiodonium inhibits the reaction [the compound results in increased positive regulation of NAD+ ADP-ribosyltransferase activity], in Microglia, Cells, Cultured (PMID 28322340)
- [Enzyme Inhibitors results in decreased activity of CYBB protein] inhibits the reaction [the compound results in increased positive regulation of NAD+ ADP-ribosyltransferase activity], in Microglia, Cells, Cultured (PMID 28322340)
- N-(oxo-5,6-dihydrophenanthridin-2-yl)-N,N-dimethylacetamide hydrochloride inhibits the reaction [the compound results in increased positive regulation of NAD+ ADP-ribosyltransferase activity], in Microglia, Cells, Cultured (PMID 28322340)
- setanaxib inhibits the reaction [the compound results in increased positive regulation of NAD+ ADP-ribosyltransferase activity], in Microglia, Cells, Cultured (PMID 28322340)
- U 0126 inhibits the reaction [the compound results in increased positive regulation of NAD+ ADP-ribosyltransferase activity], in Microglia, Cells, Cultured (PMID 28322340)
- the compound results in increased positive regulation of NAD+ ADP-ribosyltransferase activity, in Microglia, Cells, Cultured (PMID 28322340)
- [[cupric chloride results in increased abundance of Copper] co-treated with [zinc chloride results in increased abundance of the compound]] results in increased positive regulation of neuron apoptotic process, in Hypothalamus, Neurons, Cell Line (PMID 30768131)
- pyrazolanthrone inhibits the reaction [[[cupric chloride results in increased abundance of Copper] co-treated with [zinc chloride results in increased abundance of the compound]] results in increased positive regulation of neuron apoptotic process], in Hypothalamus, Neurons, Cell Line (PMID 30768131)
- [the compound binds to TIA1 protein] which results in increased positive regulation of protein homooligomerization, in Cell-Free System (PMID 29298433)
- chelerythrine inhibits the reaction [the compound results in increased positive regulation of reactive oxygen species biosynthetic process], in Microglia, Cells, Cultured (PMID 28322340)
- diphenyleneiodonium inhibits the reaction [the compound results in increased positive regulation of reactive oxygen species biosynthetic process], in Microglia, Cells, Cultured (PMID 28322340)
- [Enzyme Inhibitors results in decreased activity of CYBB protein] inhibits the reaction [the compound results in increased positive regulation of reactive oxygen species biosynthetic process], in Microglia, Cells, Cultured (PMID 28322340)
- setanaxib inhibits the reaction [the compound results in increased positive regulation of reactive oxygen species biosynthetic process], in Microglia, Cells, Cultured (PMID 28322340)
- the compound results in increased positive regulation of reactive oxygen species biosynthetic process, in Microglia, Cells, Cultured (PMID 28322340)
- [the compound Acetate results in increased abundance of the compound] inhibits the reaction [[[lead acetate results in increased abundance of Lead] which affects pyruvate metabolic process] which results in decreased abundance of Pyruvic Acid], in Testis (PMID 34508822)
- [Copper co-treated with Lead co-treated with Cadmium co-treated with the compound co-treated with Mercury co-treated with Chromium co-treated with Manganese co-treated with Nickel] affects reactive oxygen species metabolic process, in Epidermis, Cell Line (PMID 28035397)
- [[Copper co-treated with Lead co-treated with Cadmium co-treated with the compound co-treated with Mercury co-treated with Chromium co-treated with Manganese co-treated with Nickel] affects reactive oxygen species metabolic process] which results in increased abundance of Reactive Oxygen Species, in Epidermis, Cell Line (PMID 28035397)
- the compound inhibits the reaction [arsenite inhibits the reaction [TGFB2 protein affects regulation of SMAD protein signal transduction]], in Pericardium, Cells (PMID 26354774)
- the compound inhibits the reaction [monomethylarsonous acid inhibits the reaction [TGFB2 protein affects regulation of SMAD protein signal transduction]], in Pericardium, Cells (PMID 26354774)
- the compound results in increased response to oxidative stress, in Cerebellar Cortex, Neurons, Cells, Cultured (PMID 21534955)
- the compound results in increased response to oxidative stress, in Breast, Cell Line, Tumor (PMID 11864783)
- 3-cyanoalanine inhibits the reaction [CACNA1H protein affects the reaction [the compound deficiency promotes the reaction [Cyclophosphamide results in increased sensory perception of pain]]], in Urinary Bladder (PMID 29129814)
- CACNA1H protein affects the reaction [the compound deficiency promotes the reaction [Cyclophosphamide results in increased sensory perception of pain]], in Urinary Bladder (PMID 29129814)
- the compound deficiency promotes the reaction [Cyclophosphamide results in increased sensory perception of pain], in Urinary Bladder (PMID 29129814)
- [the compound Acetate results in increased abundance of the compound] inhibits the reaction [[lead acetate results in increased abundance of Lead] which results in decreased spermatogenesis], in Epididymis, Spermatozoa (PMID 34508822)
- [CLN5 protein affects zinc ion homeostasis] which results in increased abundance of the compound, in Hippocampus (PMID 24804307)
- [CLN5 protein affects zinc ion homeostasis] which results in increased abundance of the compound, in Cerebellum (PMID 24804307)
- [CLN5 protein affects zinc ion homeostasis] which results in increased abundance of the compound, in Olfactory Bulb (PMID 24804307)
- [CLN5 protein affects zinc ion homeostasis] which results in increased abundance of the compound, in Spinal Cord (PMID 24804307)
- Plant Extracts inhibits the reaction [[sodium arsenite results in decreased zinc ion homeostasis] which results in increased abundance of the compound], in Liver (PMID 24478546)
- [PPT1 protein affects zinc ion homeostasis] which results in increased abundance of the compound, in Olfactory Bulb (PMID 24804307)
- [PPT1 protein affects zinc ion homeostasis] which results in increased abundance of the compound, in Cerebral Cortex (PMID 24804307)
- [PPT1 protein affects zinc ion homeostasis] which results in increased abundance of the compound, in Cerebellum (PMID 24804307)
- [PPT1 protein affects zinc ion homeostasis] which results in increased abundance of the compound, in Hippocampus (PMID 24804307)
- [sodium arsenite results in decreased zinc ion homeostasis] which results in increased abundance of the compound, in Liver (PMID 24478546)
- [the compound Oxide results in decreased zinc ion homeostasis] which results in increased abundance of the compound, in Brain (PMID 33247493)
- [the compound Oxide results in decreased zinc ion homeostasis] which results in increased abundance of the compound, in Plasma (PMID 33247493)
- [the compound Oxide results in decreased zinc ion homeostasis] which results in increased abundance of the compound, in Uterus (PMID 33236829)
- [the compound Oxide results in decreased zinc ion homeostasis] which results in increased abundance of the compound, in Ovary (PMID 33236829)
- [the compound Oxide results in decreased zinc ion homeostasis] which results in increased abundance of the compound, in Testis (PMID 33236829)
- the compound deficiency results in increased zinc ion transport, in Breast (PMID 25088245)
- [the compound deficiency results in increased zinc ion transport] which results in decreased activity of MMP2 protein, in Breast (PMID 25088245)
- [the compound deficiency results in increased zinc ion transport] which results in increased expression of SLC30A2 protein, in Breast (PMID 25088245)
- [the compound deficiency results in increased zinc ion transport] which results in increased expression of SLC39A10 protein, in Breast (PMID 25088245)
- [the compound deficiency results in increased zinc ion transport] which results in increased expression of SLC39A6 protein, in Breast (PMID 25088245)

Compound: Zinc (MeSH D015032)
